An enzyme

Reaction
(S)-malate + a quinone = oxaloacetate + reduced quinone

Reactions in KEGG
(S)-Malate + FAD <=> Oxaloacetate + FADH2 (R01257)
(S)-Malate + Oxygen <=> Oxaloacetate + Hydrogen peroxide (R00360)
(S)-Malate + Quinone <=> Oxaloacetate + Hydroquinone (R00361)

Substrates
(S)-malate; quinone

Products
oxaloacetate; reduced quinone

Pathways
Citrate cycle (TCA cycle) (map00020)
Pyruvate metabolism (map00620)
Metabolic pathways (map01100)
Biosynthesis of secondary metabolites (map01110)
Microbial metabolism in diverse environments (map01120)

The enzyme described above: malate dehydrogenase (quinone)
EC 1.1.5.4
Class: Oxidoreductases > Acting on the CH-OH group of donors > With a quinone or similar compound as acceptor
Systematic name: (S)-malate:quinone oxidoreductase
Also called: FAD-dependent malate-vitamin K reductase; malate-vitamin K reductase; (S)-malate:(acceptor) oxidoreductase; L-malate-quinone oxidoreductase; malate:quinone oxidoreductase; malate quinone oxidoreductase; MQO; malate:quinone reductase; malate dehydrogenase (acceptor); FAD-dependent malate dehydrogenase

Comment
A flavoprotein (FAD). Vitamin K and several other quinones can act as acceptors. Different from EC 1.1.1.37 (malate dehydrogenase (NAD+)), EC 1.1.1.82 (malate dehydrogenase (NADP+)) and EC 1.1.1.299 (malate dehydrogenase [NAD(P)+]).

Orthologs
malate dehydrogenase (quinone) (mqo, K00116): E. coli mqo

History
EC 1.1.5.4 created 1978 as EC 1.1.99.16, transferred 2009 to EC 1.1.5.4

References
Imai D and Brodie AF. A phospholipid-requiring enzyme, malate-vitamin K reductase. J Biol Chem 248:7487-7494 (1973)
Imai T. FAD-dependent malate dehydrogenase, a phospholipid-requiring enzyme from Mycobacterium sp. strain Takeo. Purification and some properties. Biochim Biophys Acta 523:37-46 (1978) PMID:629992
Prasada Reddy TL et al. Variations in the pathways of malate oxidation and phosphorylation in different species of Mycobacteria. Biochim Biophys Acta 376:210-8 (1975) PMID:234747
Molenaar D et al. Biochemical and genetic characterization of the membrane-associated malate dehydrogenase (acceptor) from Corynebacterium glutamicum. Eur J Biochem 254:395-403 (1998) PMID:9660197
Kather B et al. Another unusual type of citric acid cycle enzyme in Helicobacter pylori: the malate:quinone oxidoreductase. J Bacteriol 182:3204-9 (2000) PMID:10809701
